fenvalerate
Cricetulus griseus, Comparative Toxicogenomics Database, MeSH C017690

Fenvalerate results in increased activity of protein:
- ABCB1 (PMID 17490606)

Interactions in context:
- tetramethylrosamine inhibits the reaction [ABCB1 protein results in increased transport of fenvalerate] (PMID 17490606)
